# Protein L-isoaspartate
KEGG compound C03306

## Properties
- Formula: C5H6N2O4R2

## Reactions
- S-Adenosyl-L-methionine + Protein L-isoaspartate <=> S-Adenosyl-L-homocysteine + Protein L-isoaspartate methyl ester (R04190, EC 2.1.1.77)

## Comment
- Generic compound in reaction hierarchy

## Cross-references
- PubChem: 6161
